EC 1.4.7.1: glutamate synthase (ferredoxin)

Other names: ferredoxin-dependent glutamate synthase
Class: Oxidoreductases (EC 1.-.-.-) > Acting on the CH-NH2 group of donors (EC 1.4.-.-) > With an iron-sulfur protein as acceptor (EC 1.4.7.-)
Reaction catalysed:
- 2 oxidized [2Fe-2S]-[ferredoxin] + 2 L-glutamate = L-glutamine + 2 reduced [2Fe-2S]-[ferredoxin] + 2-oxoglutarate + 2 H(+)
Rhea reactions: 2 oxidized [2Fe-2S]-[ferredoxin] + 2 L-glutamate = L-glutamine + 2 reduced [2Fe-2S]-[ferredoxin] + 2-oxoglutarate + 2 H(+) (RHEA:12128)
Comments:
- The protein is composed of two domains, one hydrolyzing L-glutamine to NH3 and L-glutamate (cf. EC 3.5.1.2), the other combining the produced NH3 with 2-oxoglutarate to produce a second molecule of L-glutamate.
- The NH3 is channeled through a 24 A channel in the active protein.
- No hydrolysis of glutamine takes place without ferredoxin and 2-oxoglutarate being bound to the protein.
Cofactors recorded on its proteins: [3Fe-4S] cluster (12), FMN (12), FAD (11)
Pathways recorded on its proteins:
- Amino-acid biosynthesis; L-glutamate biosynthesis via GLT pathway; L-glutamate from 2-oxoglutarate and L-glutamine (ferredoxin route) (12)
- Energy metabolism; nitrogen metabolism (12)

Swiss-Prot proteins (12 in 10 organisms):
- Antithamnion sp. (Red alga): gltB (Q06434)
- Arabidopsis thaliana (Mouse-ear cress): GLU1 (Q9ZNZ7), GLU2 (Q9T0P4)
- Cyanidium caldarium (Red alga): gltB (O19906)
- Hordeum vulgare (Barley): Q08258
- Oryza sativa subsp. japonica (Rice): GLU (Q69RJ0)
- Porphyra purpurea (Red seaweed) (Ulva purpurea): gltB (P51375)
- Pyropia yezoensis (Susabi-nori) (Porphyra yezoensis): gltB (Q1XDB2)
- Spinacia oleracea (Spinach): FdGOGAT (Q43155)
- Synechocystis sp. (strain ATCC 27184 / PCC 6803 / Kazusa): gltB (P55037), gltS (P55038)
- Zea mays (Maize): GLSF (P23225)
